Increase, inositol triphosphate
Key event 1338, AOP-Wiki

Level of organisation: Molecular
Upstream events: Activate, PLC (Phospholipase C)
Downstream events: Increase, intracellular calcium

Part of:
- Network of SSRIs (selective serotonin reuptake inhibitors) (AOP 214, as key event)
- SSRI (Selective serotonin reuptake inhibitor) to hypertension (AOP 226, as key event)